DLG2
Organism: Homo sapiens
Identifier: Q15700
Protein name: MAGUK scaffold protein DLG2

Regulation collected from pathway and interaction resources:
- ERBB4 (Receptor tyrosine-protein kinase erbB-4) acts on DLG2 [HPRD, MPPI, PhosphoPoint, SPIKE; PMID 10725395, 17145710]
- FYN (Tyrosine-protein kinase Fyn) activates DLG2 [CA1, Cui2007, SIGNOR, Wang, phosphoELM; PMID 13129934]
- MAPK1 (Mitogen-activated protein kinase 1) acts on DLG2 [PhosphoSite, Sparser, iPTMnet; PMID 22618309]
- MAPK12 (Mitogen-activated protein kinase 12) acts on DLG2 [HPRD, PhosphoPoint; PMID 16637659]
- FOXP3 (Forkhead box protein P3) regulates transcription of DLG2 [HTRIdb; PMID 20554955]
- Small molecules without a cited paper, each acts on DLG2: 2187 [CancerDrugsDB]
- Phosphorylation at Ser323 by MAPK1 [PhosphoSite, Sparser; PMID 22618309]
- Phosphorylation at Tyr348 by FYN [KEA, SIGNOR; PMID 13129934]
- Phosphorylation at Ser428 by MAPK1 [PhosphoSite]
- Binding partners, no direction known: ABCA1 [HPRD, SPIKE; PMID 16192276, 17145710]; CRIPT [HINT, HPRD; PMID 12070168, 9581762]; DLG2 [HINT, HPRD; PMID 17384233, 9677374]; DLG4 [CA1, Cui2007, HPRD, Wang; PMID 8755482, 9182804]; ERBB2 [CA1, Cui2007, Wang; PMID 10725395]; GRIN2A [CA1, Cui2007, HPRD, Wang; PMID 8755482, 8922396, 10648730, 12890763]; GRIN2B [HINT, HPRD, Lit-BM-17; PMID 35914814, 9278515, 11997254, 12890763, 9806853]; KCNJ2 [CA1, HPRD, Wang; PMID 15304517, 8755482]; LRP2 [HPRD, SPIKE; PMID 12713445, 16713569]; NOS1 [CA1, Cui2007, HINT, HPRD, Wang; PMID 8922396, 8625413]

Intercellular roles and location: intracellular, ion channel, plasma membrane, transporter